phthalate,NADH:oxygen oxidoreductase (4,5-hydroxylating)
KEGG reaction R03630

## Equation
Phthalate + Oxygen + NADH + H+ <=> cis-4,5-Dihydroxycyclohexa-1(6),2-diene-1,2-dicarboxylate + NAD+

## Compounds
* NAD+ (C00003, C21H28N7O14P2)
* NADH (C00004, C21H29N7O14P2)
* Oxygen (C00007, O2)
* H+ (C00080, H)
* Phthalate (C01606, C8H6O4)
* cis-4,5-Dihydroxycyclohexa-1(6),2-diene-1,2-dicarboxylate (C04783, C8H8O6)

## Substrate-product pairs
* NAD+ / NADH (RC00001)
* Phthalate / cis-4,5-Dihydroxycyclohexa-1(6),2-diene-1,2-dicarboxylate (RC00951)

## Pathways
* Polycyclic aromatic hydrocarbon degradation (map00624)
* Metabolic pathways (map01100)
* Microbial metabolism in diverse environments (map01120)
* Degradation of aromatic compounds (map01220)

## Modules
* Phthalate degradation, phthalate => protocatechuate (M00623)

## Enzymes
* phthalate 4,5-dioxygenase (EC 1.14.12.7)

## Orthologs
* phthalate 4,5-dioxygenase (pht3, K18068)
* phthalate 4,5-dioxygenase reductase component (pht2, K18069)

## Cross-references
* RHEA: 17492
